# The Pore-forming Amphipathic Helical Peptide HP(2-20) (HP2-20) Family (TC 1.C.82)

Transporter Classification Database family. Class 1: Channels/Pores; subclass 1.C: Pore-Forming Toxins (Proteins and Peptides).

HP(2-20) (residues 2-20 of parental HP derived from the N-terminus of Helicobacter pylori Ribosomal Protein L1) and its analogue, HPA3, exhibit broad-spectrum antimicrobial activity. Analogues, HPA3 and HPA3NT3, exert potent antibacterial effects in low-salt buffer and antifungal activity against chitin-containing fungi, while having little or no hemolytic activity or cytotoxicity against mammalian cell lines. HP(2-20) and its analogues interact with liposomes and disturb both neutral and negatively-charged membranes, as demonstrated by the release of encapsulated fluorescent markers (Park et al., 2007). The pore created by HP(2-20) shows that the radius is approximately 1.8 nm, whereas HPA3, HPA3NT3, and melittin have apparent radii between 3.3 and 4.8 nm. Electron microscopy showed that liposomes and various microbial cells treated with HPA3 and HPA3NT3 exhibited oligomerization and blebbing similar to that seen with melittin, while HP(2-20) exhibited flabbiness. Thus, HP(2-20) may exert its antibiotic effects through a small pore (about 1.8 nm), whereas HPA3 and HPA3NT3 formed larger pores. HPA3 pore formation is electrophoretically facilitated by trans-negative transmembrane potentials, and HPA3 peptides translocate into the trans monolayers after forming the pores (Merenta et al., 2008).

Amphipathic peptides can cause biological membranes to leak either by dissolving their lipid content via a detergent-like mechanism or by forming pores on the membrane surface. These modes of membrane damage have been related to the toxicity of amyloid peptides and to the activity of antimicrobial peptides. Yang et al. 2022 performed tan all-atom simulations in which membrane-bound amphipathic peptides self-assemble into beta-sheets that subsequently either form stable pores inside the bilayer or drag lipids out of the membrane surface. An analysis of these simulations showed that the acyl tails of lipids interact strongly with non-polar side chains of peptides deposited on the membrane. These strong interactions enable lipids to be dragged out of the bilayer by oligomeric structures accounting for detergent-like damage. They also disturb the orientation of lipid tails in the vicinity of peptides. These distortions are minimized around pore structures. Membrane-bound beta-sheets become twisted with one of their extremities partially penetrating the lipid bilayer. This allows peptides on opposite leaflets to interact and form a long transmembrane beta-sheet that initiates poration. In simulations, where peptides are deposited on a single leaflet, the twist in beta-sheets allows them to penetrate the membrane and form pores (Yang et al. 2022).

The transport reaction catalyzed by HP(2-20) and its analogues is:

small molecule (in) small molecule (out).